Caption: Transforming growth factor-β (TGF-β) signaling pathways; the signaling pathway is initiated by the binding of TGF-β to TβRII and, in the process, recruiting TβRI, forming a heterodimer complex. TβRII will activate TβRI by phosphorylation, resulting in recruitment of R-Smads, which will be anchored onto the complex by SARA. Phosphorylation of R-Smad or receptor-activated Smads will take place. Phosphorylated R-Smads will bind to Smad4, creating a complex that then signals translocation into the nucleus, leading to transcription of target proteins. TGF-β signaling can also result in the activation of non-Smad signaling, which also leads to target gene transcription, while I-Smads act as an inhibitor of the TGF-β signaling pathway.
Paper: MicroRNA Interrelated Epithelial Mesenchymal Transition (EMT) in Glioblastoma. Botle Precious Setlai, et al. Genes (Basel). 2022 Feb;13(2):244. PMC8872331, F2
Pathway figure: MicroRNA Interrelated Epithelial Mesenchymal Transition (EMT) in Glioblastoma
